Possible Homo sapiens genes, matched automatically to the figure's text: MALL, FH, MAX

Caption: (A) Two hypothetical compartments proposed to explain the key metabolic properties of dauer larvae (). Predicted fluxes are shown.(B) Analysis of maximum trehalose production in the microaerobic compartment in (A) as a function of oxygen availability. Black and grey curves were obtained with and without glyoxylate pathway (by constraining the relevant reactions to carry zero flux), respectively. Yellow region indicates the additional amount of trehalose that can be generated from the glyoxylate pathway.(C) Sensitivity of ATP generation in the anaerobic compartment to the flux in fumarate reductase (FR) reaction. The circle indicates the optimal point where energy is maximized.
Paper: A Caenorhabditis elegans Genome-Scale Metabolic Network Model. L. Safak Yilmaz, et al. Cell Syst. ;2(5):297-311. PMC5387690, F7
Pathway figure: A Caenorhabditis elegans Genome-Scale Metabolic Network Model
